IGHMBP2 (Homo sapiens): relations recorded in Comparative Toxicogenomics Database
Pathway Commons computed the links between genes from records about chemicals. Many just mean that two genes share a chemical or a treatment in the cited papers.

IGHMBP2 is affected by 4,4'-sulfonyldiphenol [PMID 31601247]; CGP 52608 [PMID 28238834]; N(alpha)-methyl-L-tryptophan [PMID 31054353]; aflatoxin B1 [PMID 30157460]; aristolochic acid A [PMID 33212167]; atrazine [PMID 22378314, 25929836]; bisphenol A [PMID 31601247]; copper(II) chloride [PMID 17211630]; cyclosporin A [PMID 25562108]; deguelin [PMID 33512557]; methotrexate [PMID 24449571]; methylmercury chloride [PMID 28001369]; myristicin [PMID 24792648]; paraquat [PMID 35182771]; picoxystrobin [PMID 33512557]; ribonucleotide; rotenone [PMID 33512557]; sodium arsenite [PMID 30528433]; sunitinib [PMID 31533062]; valproic acid [PMID 25979313, 28001369].
IGHMBP2 is in a complex with RORA.